Transport systems of one family in the Transporter Classification Database (Putative transport proteins).

Substrates: phospholipid, glycolipid
  Protein: PIP4P1 (Q86T03) - Type 1 phosphatidylinositol 4,5-bisphosphate 4-phosphatase - Homo sapiens (Human)

Together, these records describe Family 9.B.475 (TC 9.B.475).